Organism: Plasmodium falciparum 3D7
Source: Malaria Parasite Metabolic Pathways (MPMP)

Proteins in the map:
- PF3D7_0102200: ring-infected erythrocyte surface antigen
- PF3D7_0204700: Sugar transporter
- PF3D7_0206800: merozoite surface protein 2
- PF3D7_0207000: merozoite surface protein 4
- PF3D7_0207500: serine repeat antigen 6
- PF3D7_0207600: serine repeat antigen 5
- PF3D7_0217500: Calcium-dependent protein kinases; CDPK1
- PF3D7_0302200: cytoadherence linked asexual protein 3.2
- PF3D7_0309600: 60S acidic ribosomal protein P2
- PF3D7_0401800: Plasmodium exported protein (PHISTb), unknown function
- PF3D7_0402000: Plasmodium exported protein (PHISTa), unknown function
- PF3D7_0405900: apical sushi protein
- PF3D7_0406100: V-type proton ATPase subunit B
- PF3D7_0406200: parasitophorous vacuole membrane protein s16; sexual stage-specific protein s16
- PF3D7_0422400: 40S ribosomal protein S19
- PF3D7_0424600: plasmodium exported protein (phistb)
- PF3D7_0508000: 6-cysteine protein
- PF3D7_0519200: V-type proton ATPase 16 kDa proteolipid subunit
- PF3D7_0532300: Plasmodium exported protein (PHISTb), unknown function
- PF3D7_0602600: sac3 domain-containing protein, putative
- PF3D7_0606800: VFT protein
- PF3D7_0612700: 6-cysteine protein p12
- PF3D7_0617000: mitochondrial import receptor subunit TOM40, putative
- PF3D7_0617200: bfr1 domain-containing protein, putative
- PF3D7_0618000: conserved Plasmodium membrane protein, unknown function
- PF3D7_0621200: pyridoxine biosynthesis protein PDX1
- PF3D7_0702400: small exported membrane protein 1
- PF3D7_0702500: Plasmodium exported protein, unknown function
- PF3D7_0707300: rhoptry-associated membrane antigen
- PF3D7_0709000: chloroquine resistance transporter
- PF3D7_0713100: Pfmc-2TM Maurer's cleft two transmembrane protein
- PF3D7_0721100: conserved Plasmodium protein, unknown function
- PF3D7_0726400: conserved Plasmodium membrane protein, unknown function
- PF3D7_0727100: conserved Plasmodium protein, unknown function
- PF3D7_0801000: Plasmodium exported protein PHISTc
- PF3D7_0804500: conserved Plasmodium membrane protein, unknown function
- PF3D7_0806800: v-type proton atpase subunit a, putative
- PF3D7_0806900: conserved Plasmodium protein, unknown function
- PF3D7_0811200: ER membrane protein complex subunit 1, putative
- PF3D7_0817900: high mobility group protein B2
- PF3D7_0818900: PfHsp70-1
- PF3D7_0903700: alpha tubulin 1
- PF3D7_0914700: apicomplexan amino acid transporter apiat2, putative
- PF3D7_0917900: PfHsp70-2
- PF3D7_0918000: glideosome-associated protein 50 secreted acid phosphatase
- PF3D7_0929400: high molecular weight rhoptry protein 2
- PF3D7_0930300: merozoite surface protein 1
- PF3D7_0933600: cytochrome b-c1 complex subunit 1, putative
- PF3D7_0936800: Plasmodium exported protein (PHISTc), unknown function
- PF3D7_1008700: tubulin beta chain
- PF3D7_1014700: prohibitin 2, putative
- PF3D7_1016300: glycophorin binding protein
- PF3D7_1022400: serine/arginine-rich splicing factor 4
- PF3D7_1037300: ADP, ATP carrier protein 1, aac1
- PF3D7_1105400: 40S ribosomal protein S4, putative
- PF3D7_1113000: conserved Plasmodium protein, unknown function
- PF3D7_1121600: parasitophorous vacuole membrane antigen QF 116 exported protein 1 circumsporozoite-related antigen
- PF3D7_1129400: RNA (cytosine-C(5))-methyltransferase, putative
- PF3D7_1129900: apicomplexan amino acid transporter apiat4
- PF3D7_1130200: 60S ribosomal protein P0
- PF3D7_1130700: structural maintenance of chromosomes protein 1, putative
- PF3D7_1132800: aquaglyceroporin
- PF3D7_1134000: PfHsp70-3
- PF3D7_1142500: 60S ribosomal protein L28
- PF3D7_1145400: dynamin-like protein
- PF3D7_1149200: ring-infected erythrocyte surface antigen
- PF3D7_1201000: Plasmodium exported protein (PHISTb), unknown function
- PF3D7_1211800: polyubiquitin
- PF3D7_1211900: non-SERCA-type Ca2+ -transporting P-ATPase, ATP4
- PF3D7_1222700: glideosome-associated protein 45
- PF3D7_1232100: 60 kDa chaperonin
- PF3D7_1237700: conserved protein, unknown function
- PF3D7_1246200: actin I
- PF3D7_1248500: bax inhibitor 1, putative
- PF3D7_1252100: rhoptry neck protein 3
- PF3D7_1302800: 40S ribosomal protein S7, putative
- PF3D7_1304600: conserved Plasmodium protein, unknown function
- PF3D7_1311900: V-type proton ATPase catalytic subunit A
- PF3D7_1323700: glideosome associated protein with multiple membrane spans 1
- PF3D7_1325100: phosphoribosylpyrophosphate synthetase
- PF3D7_1335000: MSP7-like protein
- PF3D7_1335100: merozoite surface protein 7
- PF3D7_1337200: 1-deoxy-D-xylulose 5-phosphate synthase
- PF3D7_1338200: 60s ribosomal protein l6, putative
- PF3D7_1342000: 40S ribosomal protein S6
- PF3D7_1344800: aspartate carbamoyltransferase
- PF3D7_1347200: nucleoside transporter 1, NT1
- PF3D7_1357000: elongation factor 1-alpha
- PF3D7_1357100: elongation factor 1-alpha
- PF3D7_1364100: 6-cysteine protein p92
- PF3D7_1365900: ubiquitin-60S ribosomal protein L40
- PF3D7_1410400: rhoptry-associated protein 1
- PF3D7_1412500: actin II
- PF3D7_1416600: conserved Plasmodium protein, unknown function
- PF3D7_1420700: surface protein P113
- PF3D7_1421200: 40S ribosomal protein S25
- PF3D7_1432100: voltage-dependent anion-selective channel protein, putative
- PF3D7_1439400: cytochrome b-c1 complex subunit Rieske, putative
- PF3D7_1447700: conserved Plasmodium protein, unknown function
- PF3D7_1447900: multidrug resistance protein 2, MDR2
- PF3D7_1456800: V-type H(+)-translocating pyrophosphatase, putative, VP1
- PF3D7_1458000: cysteine proteinase falcipain 1
- PF3D7_1461400: morn repeat protein, putative
- PF3D7_1462700: cytochrome c1, heme protein, mitochondrial, putative, CYTC1
- PF3D7_1464700: ATP synthase (C/AC39) subunit, putative
- PF3D7_1465900: 40S ribosomal protein S3
- PF3D7_1471100: exported protein 2

This is the pathway Proteins of detergent-resistant membranes

Category: Biochemistry > Post-translational - Other protein modifications
